Pathway figure: Critical roles of bile acids in regulating intestinal mucosal immune responses
Paper: Critical roles of bile acids in regulating intestinal mucosal immune responses. Ruicong Sun, et al. Therap Adv Gastroenterol. 2021;14:17562848211018098. PMC8165529, F1

Caption: Bile acid biosynthetic pathways. In liver, cholesterol 7α-hydroxylase (CYP7A1) and mitochondrial sterol 27-hydroxylase (CYP27A1) are the key enzymes which initiate the classic pathway and the alternative pathway, respectively. Through the classic pathway, CYP7A1 converts cholesterol to 7α-hydroxycholesterol, which is then converted to 7α-hydroxy-4-cholesten-3-one by 3β-hydroxysteroid dehydrogenase (HSD3B7). Sterol 12α-hydroxylase (CYP8B1) catalyzes 7α-hydroxy-4-cholesten-3-one into 7α,12α-dihydroxy-4-cholesten-3-one, which successively transforms into 7α,12α-dihydroxy-4-cholesten-3-one and 5β-cholestan-3α,7α,12α-triol under the effect of aldos-keto reductase 1D1 (AKR1D1) and AKR1C4 and sterol 27-hydroxylase (CYP27A1), respectively, finally leading to the generation of 3α,7α,12α-trihydroxy-5β-cholestanoic acid (CA). Also, 7α-hydroxy-4-cholesten-3-one can be converted to 5β-cholestan-3α,7α-diol by AKR1D1 and AKR1C4, and finally transformed into 3α,7α-dihydroxy-5β-cholestanoic acid (CDCA) by CYP27A1. In the alternative pathway, cholesterol can be directly converted to 27-hydroxycholesterol by CYP27A1, which is finally transformed into CDCA following the catalyzation of oxysterol 7α-hydroxylase (CYP7B1) and other enzymes. Then CA and CDCA are amidated with glycine or taurine in the liver to form the conjugated bile salts (GCA and GCDCA, TCA and TCDCA). When secreted into the intestine, conjugated bile acids are converted to secondary bile acids [lithocholic acid (LCA) and deoxycholic acid (DCA)] after the deamination performed by bile salt hydrolases (BSHs) and subsequent 7α-dihydroxylation by bacterial 7α-dehydroxylase. The 7β epimerization of CDCA leads to the formation of ursodeoxycholic acid (UDCA), which is a secondary bile acid in humans.
